# Calcium oxybate, magnesium oxybate, potassium oxybate and sodium oxybate
KEGG drug D12131
Also called: Xywav (TN)

## Properties
  Component: Calcium oxybate, Potassium oxybate, Magnesium oxybate, Sodium oxybate

## Efficacy
  Central nervous system depressant

## Diseases
  Narcolepsy

## Classification
  USP drug classification > Sleep Disorder Agents > Wakefulness Promoting Agents > Calcium Oxybate/ Magnesium Oxybate/ Potassium Oxybate/ Sodium Oxybates

## Cross-references
  PubChem: 497620544
